# RBE regulon

Organism: Arabidopsis thaliana
Source: ATRM (Arabidopsis Transcriptional Regulatory Map)

Repressed targets (1):
- AG (AT4G18960), K-box region and MADS-box transcription factor family protein: PMID 16412084

Regulator gene: AT5G06070, C2H2 and C2HC zinc fingers superfamily protein
